Regulated entity: ZDHHC9
Type: protein
Organism: Homo sapiens
Identifier: Q9Y397
Protein name: Palmitoyltransferase ZDHHC9

Curated causal relations that act on it:
- GOLGA7 (Golgin subfamily A member 7) up-regulates the activity of ZDHHC9 by binding.
  Evidence (PMID 16000296; Homo sapiens, HEK-293 cell): DHHC9 and GCP16 form a protein complex, and DHHC9 requires GCP16 for protein fatty acyltransferase activity and protein stability.